# CHEBI:58885+GYG1
Organism: Homo sapiens
Identifier: complex of CHEBI:58885_P46976

Regulation collected from pathway and interaction resources:
- GBE1 (1,4-alpha-glucan-branching enzyme) inhibits CHEBI:58885+GYG1 [SIGNOR; PMID 26199317]
- GYS1 (Glycogen [starch] synthase, muscle) activates CHEBI:58885+GYG1 [SIGNOR; PMID 26882899]
- GYS2 (Glycogen [starch] synthase, liver) activates CHEBI:58885+GYG1 [SIGNOR; PMID 26882899]